Candidate Homo sapiens genes, from OCR of the figure and alias matching: CDC42, SIM1, SIM2

Caption: Several signaling pathways converge to drive actin polarization. Rho1 and -2, the regulators of the CWI signaling pathway, influence actin through the Bni1 (and probably Bnr1) formin protein as well as through the Pkc1-activated MAP kinase cascade. Rho3 and -4 and Cdc42 drive actin polarization through Bni1 and Bnr1. The Pkh1/2 protein kinases are activated by phytosphingosine (PHS) and contribute to actin polarization in at least two ways—activation of Pkc1 and of Ypk1/2. Ypk2 (and presumably Ypk1) also require phosphorylation by Tor2 to be active. The action of the PI4P 5-kinase Mss4 at the plasma membrane generates PI4,5P2, which recruits both the Rho1 GEF Rom2 and the Slm1/2 proteins to the plasma membrane through their PH domains. Slm1 and -2 must also be phosphorylated by Tor2 plasma membrane association. Their role in actin polarization is not understood, but they may represent a node for the integration of signals from Mss4 and Tor2.
Paper: Cell Wall Integrity Signaling in Saccharomyces cerevisiae. David E. Levin. Microbiol Mol Biol Rev. 2005 Jun;69(2):262-291. PMC1197416, F6
Pathway figure: Several signaling pathways converge to drive actin polarization
